Relations of Homo sapiens BLOC1S5 in Comparative Toxicogenomics Database, through Pathway Commons
Pathway Commons computed the links between genes from records about chemicals. Many just mean that two genes share a chemical or a treatment in the cited papers.

BLOC1S5 has its expression controlled by NOG [PMID 27188386].
BLOC1S5 is affected by 2-methylcholine [PMID 21179406]; CGP 52608 [PMID 28238834]; FR900359 [PMID 37730182]; acrolein [PMID 32699268]; all-trans-retinoic acid [PMID 23724009]; alpha-pinene [PMID 32699268]; aristolochic acid A [PMID 33212167]; benzo[a]pyrene [PMID 27901495]; benzo[a]pyrene diol epoxide I [PMID 26238291]; dorsomorphin [PMID 27188386]; ozone [PMID 32699268]; p-chloromercuribenzoic acid [PMID 26272509, 27188386]; paracetamol [PMID 21420995]; permethrin [PMID 37047231]; phenylmercury acetate [PMID 26272509, 27188386]; volatile organic compound [PMID 32699268]; zoledronic acid [PMID 20977926].
BLOC1S5 is in a complex with RORA.